Organism: Homo sapiens
EC: 5.4.2.2
Location: Isoform 1:Cytoplasm
General function: Involved in intramolecular transferase activity, phosphotransferases
Specific function: This enzyme participates in both the breakdown and synthesis of glucose.
Domains: PGM_PMM_I (PF02878), PGM_PMM_II (PF02879), PGM_PMM_III (PF02880), PGM_PMM_IV (PF00408)

Reactions:
Glucose 1-phosphate = Glucose 6-phosphate (experimental data; R00959)
Ribose 1-phosphate = D-Ribose 5-phosphate (experimental data; R01057)
Glucose 1-phosphate = Glucose 6-phosphate (experimental data; R08639)

Pathways:
Amino sugar and nucleotide sugar metabolism (map00520); Fructose-1,6-diphosphatase deficiency (SMP00562); Galactose metabolism (map00052); Galactose Metabolism (SMP00043); Galactosemia (SMP00182); Galactosemia II (GALK) (SMP00495); Galactosemia III (SMP00496); Glucose-6-phosphate dehydrogenase deficiency (SMP00518); Glycogen Storage Disease Type 1A (GSD1A) or Von Gierke Disease (SMP00374); Glycogen synthetase deficiency (SMP00552); Glycogenosis, Type IA. Von gierke disease (SMP00581); Glycogenosis, Type IB (SMP00573); Glycogenosis, Type IC (SMP00574); Glycogenosis, Type III. Cori disease, Debrancher glycogenosis (SMP00553); Glycogenosis, Type IV. Amylopectinosis, Anderson disease (SMP00554); Glycogenosis, Type VI. Hers disease (SMP00555); Glycolysis / Gluconeogenesis (map00010); Glycolysis / Gluconeogenesis (map00010); Mucopolysaccharidosis VI. Sly syndrome (SMP00556); Nucleotide Sugars Metabolism (SMP00010); Pentose phosphate pathway (map00030); pentose phosphate pathway; Phosphoenolpyruvate carboxykinase deficiency 1 (PEPCK1) (SMP00560); Purine metabolism (map00230); Ribose-5-phosphate isomerase deficiency (SMP00519); Starch and sucrose metabolism (map00500); Starch and Sucrose Metabolism (SMP00058); Sucrase-isomaltase deficiency (SMP00557); Transaldolase deficiency (SMP00520); Triosephosphate isomerase (SMP00563)

Associated metabolites:
Glucose 1-phosphate; D-Glucose; D-Ribose 5-phosphate; Ribose 1-phosphate; Glucose 6-phosphate; Magnesium; D-Ribulose 5-phosphate

Gene Ontology:
Biological process: glycogen catabolic process; galactose catabolic process; small molecule metabolic process; carbohydrate metabolic process; glucose metabolic process; glycolysis; glycogen biosynthetic process; gluconeogenesis
Cellular component: cytoplasm; cytosol; actin cytoskeleton
Function: cation binding; intramolecular transferase activity, phosphotransferases; intramolecular transferase activity; isomerase activity; ion binding; metal ion binding; binding; catalytic activity; magnesium ion binding
Molecular function: phosphoglucomutase activity; intramolecular transferase activity, phosphotransferases; magnesium ion binding
Process: carbohydrate metabolic process; primary metabolic process; metabolic process

References:
PMID 14702039, PMID 15489334, PMID 16710414, PMID 19608861, PMID 18669648, PMID 19690332, PMID 17924679, PMID 18187866, PMID 19534553, PMID 1530890, PMID 8257433, PMID 7902567, PMID 7902568, PMID 19625727

Protein: Phosphoglucomutase-1 (gene PGM1, UniProt P36871, HMDBP01107, locus 1p31); also called Glucose phosphomutase 1, PGM 1